# Sodium-dependent phosphate transport protein 1 (gene SLC17A1, UniProt Q14916, HMDBP03256, locus 6p22.2); also called Na(+)/PI cotransporter 1, Na/Pi-4, Renal Na(+)-dependent phosphate cotransporter 1, Renal sodium-dependent phosphate transport protein 1, Renal sodium-phosphate transport protein 1, Sodium/phosphate cotransporter 1, Solute carrier family 17 member 1

Organism: Homo sapiens
Location: Membrane; Multi-pass membrane protein
General function: Involved in transmembrane transport
Specific function: Important for the resorption of phosphate by the kidney. May be involved in actively transporting phosphate into cells via Na(+) cotransport in the renal brush border membrane.
Domains: MFS_1 (PF07690)

## Associated metabolites
Sodium; Phosphate

## Gene Ontology
Biological process: urate metabolic process; sodium ion transport
Cellular component: integral to plasma membrane
Component: integral to membrane; intrinsic to membrane; membrane part; cell part
Function: transmembrane transporter activity; substrate-specific transmembrane transporter activity; ion transmembrane transporter activity; phosphate transmembrane transporter activity; inorganic anion transmembrane transporter activity; anion transmembrane transporter activity; transporter activity
Molecular function: symporter activity; sodium-dependent phosphate transmembrane transporter activity
Process: phosphate transport; transmembrane transport; inorganic anion transport; anion transport; ion transport; transport; establishment of localization

## References
PMID 14574404, PMID 14702039, PMID 15489334, PMID 8288239, PMID 11704559, PMID 9545579, PMID 7826357